Pathway: pentose phosphate pathway
Organism: Coxiella burnetii (strain Dugway 5J108-111)

Class: Carbohydrate degradation

Sub-pathway: D-ribose 5-phosphate from D-ribulose 5-phosphate (non-oxidative stage)
Step 1 of 1: Ribose-5-phosphate isomerase A, gene rpiA (CBUD_0147), UniProt A9KBD3, EC 5.3.1.6
  aldehydo-D-ribose 5-phosphate = D-ribulose 5-phosphate [RHEA:14657]
  Function: Catalyzes the reversible conversion of ribose-5-phosphate to ribulose 5-phosphate.
  Evidence for the pathway: by sequence model
